One subsystem of  (BioModels MODEL2408040001), a genome-scale metabolic model of an unnamed organism: 6 reactions and 8 genes.

1. vanillate:oxygen oxidoreductase (demethylating), EC 1.14.13.82
   H+ + O2 + NADH + Vanillate → H2O + NAD+ + Formaldehyde + 3,4-Dihydroxybenzoate  (cytoplasm)
   Genes: SCO6680

2. protocatechuate 3,4-dioxygenase, EC 1.13.11.3
   O2 + 3,4-Dihydroxybenzoate → 2 H+ + cis,cis-Butadiene-1,2,4-tricarboxylate  (cytoplasm)
   Genes: SCO6699 and SCO6700

3. 3-carboxy-cis,cis-muconate cycloisomerase, EC 5.5.1.2
   H+ + cis,cis-Butadiene-1,2,4-tricarboxylate → 4-Carboxymuconolactone  (cytoplasm)
   Genes: SCO6698

4. 4-carboxymuconolactone decarboxylase, EC 4.1.1.44
   H+ + 4-Carboxymuconolactone → CO2 + 5-Oxo-4,5-dihydrofuran-2-acetate  (cytoplasm)
   Genes: SCO6339 or SCO6697

5. 3-oxoadipate enol-lactone hydrolase, EC 3.1.1.24
   H2O + 5-Oxo-4,5-dihydrofuran-2-acetate → H+ + 3-Oxoadipate  (cytoplasm)
   Genes: SCO6339 or SCO6697

6. 3-oxoadipate CoA-transferase, EC 2.8.3.6
   Succinyl-CoA + 3-Oxoadipate → 3-Oxoadipyl-CoA + Succinate  (cytoplasm)
   Genes: SCO6702 and SCO6703

Subsystem: Benzoate Metabolism